iNF517: Nucleotide Salvage Pathways
Organism: Lactococcus lactis subsp. cremoris MG1363
27 reactions and 9 genes.

reaction | equation | compartment | EC | gene rule | PMID
Deoxyadenosine deaminase | Deoxyadenosine + H2O + H+ → Deoxyinosine + Ammonium | cytosol | 3.5.4.4 | LLMG_RS01565 | -
Purine-nucleoside phosphorylase (Deoxyinosine) | Deoxyinosine + Phosphate ⇌ 2-Deoxy-D-ribose 1-phosphate + Hypoxanthine | cytosol | 2.4.2.1, 2.4.2.4 | LLMG_RS08050 | -
Deoxyuridine phosphorylase | Deoxyuridine + Phosphate ⇌ 2-Deoxy-D-ribose 1-phosphate + Uracil | cytosol | 2.4.2.3, 2.4.2.1, 2.4.2.4, 2.4.2.2 | LLMG_RS08650 | -
Purine-nucleoside phosphorylase (Deoxyadenosine) | Deoxyadenosine + Phosphate ⇌ 2-Deoxy-D-ribose 1-phosphate + Adenine | cytosol | 2.4.2.1 | LLMG_RS08050 | -
Purine-nucleoside phosphorylase (Deoxyguanosine) | Deoxyguanosine + Phosphate ⇌ 2-Deoxy-D-ribose 1-phosphate + Guanine | cytosol | 2.4.2.1, 2.4.2.4 | LLMG_RS08050 | -
Purine-nucleoside phosphorylase (Guanosine) | Guanosine + Phosphate ⇌ Guanine + Alpha-D-Ribose 1-phosphate | cytosol | 2.4.2.15, 2.4.2.1 | LLMG_RS08050 | -
Purine-nucleoside phosphorylase (Adenosine) | Adenosine + Phosphate ⇌ Adenine + Alpha-D-Ribose 1-phosphate | cytosol | 2.4.2.1 | LLMG_RS08050 | -
Purine-nucleoside phosphorylase (Inosine) | Inosine + Phosphate ⇌ Hypoxanthine + Alpha-D-Ribose 1-phosphate | cytosol | 2.4.2.15, 2.4.2.1 | LLMG_RS08050 | -
Purine-nucleoside phosphorylase (Xanthosine) | Phosphate + Xanthosine ⇌ Alpha-D-Ribose 1-phosphate + Xanthine | cytosol | 2.4.2.1, 2.4.2.- | LLMG_RS08050 | -
Deoxyuridine kinase (ATP:Deoxyuridine) | ATP + Deoxyuridine → ADP + DUMP + H+ | cytosol | 2.7.1.145, 2.7.1.21 | LLMG_RS02890 | -
Nucleoside-diphosphate kinase (ATP:UDP) | ATP + UDP ⇌ ADP + UTP | cytosol | 2.7.4.6 | - | -
Ribonucleoside triphosphate reductase  UTP | Reduced thioredoxin + UTP → DUTP + H2O + Oxidized thioredoxin | cytosol | 1.17.4.2 | LLMG_RS07755 or LLMG_RS01465 | -
Nucleoside-diphosphate kinase (ATP:dUDP) | ATP + DUDP ⇌ ADP + DUTP | cytosol | 2.7.4.6 | - | -
Nucleoside-diphosphate kinase (ATP:dTDP) | ATP + DTDP ⇌ ADP + DTTP | cytosol | 2.7.4.6 | - | -
Nucleoside-diphosphate kinase (ATP:GDP) | ATP + GDP ⇌ ADP + GTP | cytosol | 2.7.4.6 | LLMG_RS05685 | -
Nucleoside-diphosphate kinase (ATP:CDP) | ATP + CDP ⇌ ADP + CTP | cytosol | 2.7.4.6 | LLMG_RS05685 | -
Ribonucleoside triphosphate reductase  CTP | CTP + Reduced thioredoxin → DCTP + H2O + Oxidized thioredoxin | cytosol | 1.17.4.2 | LLMG_RS07755 or LLMG_RS01465 | -
Nucleoside-diphosphate kinase (ATP:dCDP) | ATP + DCDP ⇌ ADP + DCTP | cytosol | 2.7.4.6 | - | -
Ribonucleoside-diphosphate reductase (UDP) | Reduced thioredoxin + UDP → DUDP + H2O + Oxidized thioredoxin | cytosol | 1.17.4.1 | LLMG_RS07760 and LLMG_RS07765 | -
Ribonucleoside-diphosphate reductase (ADP) | ADP + Reduced thioredoxin → DADP + H2O + Oxidized thioredoxin | cytosol | 1.17.4.1 | LLMG_RS07760 and LLMG_RS07765 | -
Nucleoside-diphosphate kinase (ATP:dADP) | ATP + DADP ⇌ ADP + DATP | cytosol | 2.7.4.6 | - | -
Ribonucleoside-diphosphate reductase (GDP) | GDP + Reduced thioredoxin → DGDP + H2O + Oxidized thioredoxin | cytosol | 1.17.4.1 | LLMG_RS07760 and LLMG_RS07765 | -
Nucleoside-diphosphate kinase (ATP:dGDP) | ATP + DGDP ⇌ ADP + DGTP | cytosol | 2.7.4.6 | - | -
Ribonucleoside-diphosphate reductase (CDP) | CDP + Reduced thioredoxin → DCDP + H2O + Oxidized thioredoxin | cytosol | 1.17.4.1 | LLMG_RS07760 and LLMG_RS07765 | -
Ribonucleoside triphosphate reductase  ATP | ATP + Reduced thioredoxin → DATP + H2O + Oxidized thioredoxin | cytosol | 1.17.4.2 | LLMG_RS07755 or LLMG_RS01465 | -
Ribonucleoside triphosphate reductase  GTP | GTP + Reduced thioredoxin → DGTP + H2O + Oxidized thioredoxin | cytosol | 1.17.4.2 | LLMG_RS07755 or LLMG_RS01465 | -
Thymidine kinase (ATP:thymidine) | ATP + Thymidine → ADP + DTMP + H+ | cytosol | 2.7.1.145, 2.7.1.21 | LLMG_RS02890 | -